Organism: Homo sapiens

Regulation collected from pathway and interaction resources:
AKT1 (RAC-alpha serine/threonine-protein kinase) acts on [this gene product] [PhosphoSite, iPTMnet; PMID 33761321]
AR (Androgen receptor) regulates transcription of [this gene product] [HTRIdb; PMID 20610535]
E2F4 (Transcription factor E2F4) regulates transcription of [this gene product] [HTRIdb; PMID 17531812]
Phosphorylation at Ser246 by AKT1 [PhosphoSite]
Binding partners, no direction known: EPS15 [HINT, IntAct; PMID 16325581, 35044719, 9303539]; GIPC1 [HINT, IntAct, SPIKE; PMID 17353931, 29467281, 33961781, 17145710]; YWHAB [HINT, IntAct, SPIKE; PMID 17353931, 33961781, 35271311, 17145710]; YWHAE [HINT, IntAct, SPIKE; PMID 35271311, 20936779]; YWHAG [DOMINO, HINT, HPRD, IntAct, Lit-BM-17, SPIKE; PMID 15324660, 17353931, 33961781, 35271311, 36931259, 20936779, 17145710]; YWHAQ [HINT, IntAct, SPIKE; PMID 17353931, 33961781, 36931259, 17145710]; YWHAZ [HINT, IntAct, SPIKE; PMID 15161933, 35271311]

Intercellular roles and location: intracellular

Target: SH3BP4
Identifier: Q9P0V3
Protein name: SH3 domain-binding protein 4